Organism: Kluyveromyces lactis (strain ATCC 8585 / CBS 2359 / DSM 70799 / NBRC 1267 / NRRL Y-1140 / WM37) (Yeast) (Candida sphaerica)

Member: NADH-cytochrome b5 reductase 1, gene CBR1 (KLLA0F27621g), UniProt Q6CID0, EC 1.6.2.2
  2 Fe(III)-[cytochrome b5] + NADH = 2 Fe(II)-[cytochrome b5] + NAD(+) + H(+) [RHEA:46680]
  2 Fe(3+)-[Dph3] + NADH => 2 Fe(2+)-[Dph3] + NAD(+) + H(+) [RHEA:71231]
  Cofactors: FAD
  Location: Mitochondrion outer membrane; Single-pass membrane protein
  Function: NADH-dependent reductase for DPH3 and cytochrome b5. Required for the first step of diphthamide biosynthesis, a post-translational modification of histidine which occurs in elongation factor 2. DPH1 and DPH2 transfer a 3-amino-3-carboxypropyl (ACP) group from S-adenosyl-L-methionine (SAM) to a histidine residue, the reaction is assisted by a reduction system comprising DPH3 and a NADH-dependent reductase, predominantly CBR1. By reducing DPH3, also involved in the formation of the tRNA wobble base modification mcm5s 2U (5-methoxycarbonylmethyl-2-thiouridine), mediated by the elongator complex. The cytochrome b5/NADH cytochrome b5 reductase electron transfer system supports the catalytic activity of several sterol biosynthetic enzymes.
  Evidence for the pathway: by similarity
Member: 2-(3-amino-3-carboxypropyl)histidine synthase subunit 1, gene DPH1 (KLLA0F03971g), UniProt Q6CLC9, EC 2.5.1.108
  L-histidyl-[translation elongation factor 2] + S-adenosyl-L-methionine = 2-[(3S)-amino-3-carboxypropyl]-L-histidyl-[translation elongation factor 2] + S-methyl-5'-thioadenosine + H(+) [RHEA:36783]
  Cofactors: [4Fe-4S] cluster
  Location: Cytoplasm
  Function: Catalyzes the first step of diphthamide biosynthesis, a post-translational modification of histidine which occurs in elongation factor 2. DPH1 and DPH2 transfer a 3-amino-3-carboxypropyl (ACP) group from S-adenosyl-L-methionine (SAM) to a histidine residue, the reaction is assisted by a reduction system comprising DPH3 and a NADH-dependent reductase, predominantly CBR1.
Member: 2-(3-amino-3-carboxypropyl)histidine synthase subunit 2, gene DPH2 (KLLA0D02948g), UniProt Q6CS90
  Cofactors: [4Fe-4S] cluster
  Location: Cytoplasm
  Function: Required for the first step of diphthamide biosynthesis, a post-translational modification of histidine which occurs in elongation factor 2. DPH1 and DPH2 transfer a 3-amino-3-carboxypropyl (ACP) group from S-adenosyl-L-methionine (SAM) to a histidine residue, the reaction is assisted by a reduction system comprising DPH3 and a NADH-dependent reductase, predominantly CBR1 (By similarity). Facilitates the reduction of the catalytic iron-sulfur cluster found in the DPH1 subunit (By similarity).
  Evidence for the pathway: by similarity
Member: Diphthamide biosynthesis protein 3, gene DPH3 (KLLA0E20537g), UniProt Q6CMG4
  [3Fe-4S](1+)-[protein] + Fe(2+)-[Dph3] = [3Fe-4S](0)-[protein] + Fe(3+)-[Dph3] [RHEA:71235]
  2 [3Fe-4S](0)-[protein] + 2 Fe(2+)-[Dph3] + NADH = 2 [4Fe-4S](1+)-[protein] + 2 [Dph3] + NAD(+) + H(+) [RHEA:71239]
  Cofactors: Fe(2+)
  Location: Cytoplasm. Nucleus
  Function: Required for the first step of diphthamide biosynthesis, a post-translational modification of histidine which occurs in elongation factor 2. DPH1 and DPH2 transfer a 3-amino-3-carboxypropyl (ACP) group from S-adenosyl-L-methionine (SAM) to a histidine residue, the reaction is assisted by a reduction system comprising KTI11/DPH3 and a NADH-dependent reductase, predominantly CBR1. Acts as an electron donor to reduce the Fe-S cluster in DPH1-DPH2 keeping the [4Fe-4S] clusters in the active and reduced state. Restores iron to DPH1-DPH2 iron-sulfur clusters which have degraded from [4Fe-4S] to [3Fe-4S] by donating an iron atom to reform [4Fe-4S] clusters, in a manner dependent on the presence of elongation factor 2 and SAM. Associates with the elongator complex and is required for tRNA Wobble base modifications mediated by the elongator complex. The elongator complex is required for multiple tRNA modifications, including mcm5U (5-methoxycarbonylmethyl uridine), mcm5s 2U (5-methoxycarbonylmethyl-2-thiouridine), and ncm5U (5-carbamoylmethyl uridine).
  Evidence for the pathway: by similarity
Member: Diphthamide biosynthesis protein 4, gene DPH4 (KLLA0C02981g), UniProt Q6CUQ9
  Location: Cytoplasm. Nucleus
  Function: Required for the first step of diphthamide biosynthesis, the transfer of 3-amino-3-carboxypropyl from S-adenosyl-L-methionine to a histidine residue. Diphthamide is a post-translational modification of histidine which occurs in elongation factor 2 (By similarity).
Member: Diphthine methyl ester synthase, gene DPH5 (KLLA0F22836g), UniProt Q6CIZ1, EC 2.1.1.314
  2-[(3S)-amino-3-carboxypropyl]-L-histidyl-[translation elongation factor 2] + 4 S-adenosyl-L-methionine = diphthine methyl ester-[translation elongation factor 2] + 4 S-adenosyl-L-homocysteine + 3 H(+) [RHEA:42652]
  Location: Cytoplasm

Pathway: peptidyl-diphthamide biosynthesis (protein modification) in Kluyveromyces lactis (strain ATCC 8585 / CBS 2359 / DSM 70799 / NBRC 1267 / NRRL Y-1140 / WM37) (Yeast) (Candida sphaerica).
